PCDHA6 (Homo sapiens): relations recorded in Comparative Toxicogenomics Database

PCDHA6 is affected by Manganese [PMID 17175027]; aflatoxin B1 [PMID 27153756]; amosite asbestos [PMID 29626692]; benzo[a]pyrene [PMID 27901495, 35870112]; crocidolite asbestos [PMID 29626692]; ivermectin [PMID 32959892]; lead(0) [PMID 28903495]; manganese(II) chloride [PMID 17175027]; sunitinib [PMID 31533062].